Tyrosine metabolism in Pseudomonas putida
Subsystem of Nogales2020 - Genome-scale metabolic network of Pseudomonas putida (iJN1462) (BioModels BIOMD0000001093), a genome-scale metabolic model of Pseudomonas putida. It holds 7 reactions and 10 genes.
The model assigns no subsystems; reactions are grouped by the KEGG pathway of their KEGG reaction, so a group may be only a fragment of its pathway.

1. Succinate-semialdehyde dehydrogenase (NAD), EC 1.2.1.16, 1.2.1.24
   H2O + Nicotinamide adenine dinucleotide + Succinic semialdehyde → 2 H+ + Nicotinamide adenine dinucleotide - reduced + Succinate  (cytosol)
   Genes: sad-II [PP_3151]
   Rhea 13218, 13219; KEGG R00713; MetaNetX MNXR104540

2. Succinate-semialdehyde dehydrogenase (NADP), EC 1.2.1.79, 1.2.1.16
   H2O + Nicotinamide adenine dinucleotide phosphate + Succinic semialdehyde → 2 H+ + Nicotinamide adenine dinucleotide phosphate - reduced + Succinate  (cytosol)
   Genes: gabD-I [PP_0213] or sad-I [PP_2488] or sad-II [PP_3151] or gabD-II [PP_4422]
   Rhea 13216, 13215; KEGG R00714; MetaNetX MNXR104541

3. Tyrosine transaminase, EC 2.6.1.57, 2.6.1.5, 2.6.1.9, 2.6.1.1
   2-Oxoglutarate + L-Tyrosine ⇌ 3-(4-Hydroxyphenyl)pyruvate + L-Glutamate  (cytosol)
   Genes: tyrB [PP_1972] or amaC [PP_3590]
   Rhea 15094, 15096; KEGG R00734; MetaNetX MNXR105000

4. 4 Hydroxyphenylpyruvateoxygen oxidoreductase, EC 1.13.11.27
   3-(4-Hydroxyphenyl)pyruvate + O2 → CO2 + Homogentisate  (cytosol)
   Genes: hpd [PP_3433]
   Rhea 16192, 16190; KEGG R02521; MetaNetX MNXR94843

5. Homogentisateoxygen 1 2 oxidoreductase  decyclizing, EC 1.13.11.5
   Homogentisate + O2 → 4 Maleylacetoacetate + H+  (cytosol)
   Genes: hmgA [PP_4621]
   Rhea 15450, 15449; KEGG R02519; MetaNetX MNXR100628

6. Maleylacetoacetate isomerase, EC 5.2.1.2
   4 Maleylacetoacetate → 4 Fumarylacetoacetate  (cytosol)
   Genes: hmgC [PP_4619]
   Rhea 14817, 14818; KEGG R03181; MetaNetX MNXR101325

7. Fumarylacetoacetase, EC 3.7.1.2
   4 Fumarylacetoacetate + H2O → Acetoacetate + Fumarate + H+  (cytosol)
   Genes: hmgB [PP_4620]
   Rhea 10246, 10247; KEGG R01364; MetaNetX MNXR99706

Genes: hpd, hmgB, hmgA, hmgC, sad-II, gabD-I, sad-I, gabD-II, tyrB, amaC